Text mining of the figure suggests these Homo sapiens genes: ATF6, ERP44, PLN, MCU

Caption: ER Ca2+ dynamics and homeostasis. ER Ca2+ homeostasis is controlled by the orchestrated action of SERCA, IP3R, RyR, and Ca2+-regulating proteins. Ca2+ uptake into the ER from the cytosol is mainly driven by SERCA. Phosphorylation of phospholamban (PLN) activates SERCA through stimulation of the β-adrenergic receptor (AR)/protein kinase (PK)-A signaling pathway. When the Ca2+ stores in the ER are full, calnexin (CNX) and CRT reduce the activity of SERCA. Meanwhile, Ca2+ release from the lumen of the ER into the cytosol is mediated mainly by IP3R and RyR. IP3R is activated by binding of IP3 that is produced through G protein-coupled receptor (GPCR)-mediated activation of PLC. IP3R is inhibited by ER resident protein ERp44, depending on ER Ca2+ concentration. RyR activity is modulated by phosphorylation of serine and calstabin binding. PKA activation via β-AR stimulation directly phosphorylates RyR and increases its activity, inducing dissociation from calstabins. Once Ca2+ is depleted in the ER lumen, dissociation of Ca2+ from the STIM proteins leads to STIM oligomerization and interaction with the plasma membrane Ca2+ release–activated Ca2+ channel protein (Orai) to increase Ca2+ influx from the extracellular milieu. SERCA colocalizes with STIM–Orai complex and pumps Ca2+ directly from the cytosol to allow ER Ca2+ store refilling. ERp57 interacts with CNX, CRT, and STIM, regulating SERCA activity and SOCE. Furthermore, Ca2+ store in the ER is closely associated with ER protein homeostasis. Alteration in ER homeostasis activates unfolded protein response through three ER stress sensors [inositol-requiring enzyme (IRE)-1, protein kinase RNA–like ER kinase (PERK), and activating transcription factor (ATF)-6] that are inactive and bound to BiP in the absence of stress. AC, adenylyl cyclase; ATF, activating transcription factor; Gs, stimulatory G-protein; MCU, mitochondrial Ca2+ uniporter.
Paper: Endoplasmic Reticulum Calcium Homeostasis in Kidney Disease. Sun-Ji Park, et al. Am J Pathol. 2021 Feb;191(2):256-265. PMC7863132, F1
Pathway figure: Endoplasmic Reticulum Calcium Homeostasis in Kidney Disease
